Kinetic measurements of one enzymatic reaction
Escherichia coli: Acting on peptide bonds (peptide hydrolases) (EC 3.4), ampH (P0AD70). Source: AmpH, a bifunctional DD-endopeptidase and DD-carboxypeptidase of Escherichia coli (PMID 22001512).
  forward direction; rate law Michaelis-Menten; recombinant; 37 °C; kcat 0.12 s^-1, concentration((NAcGlc-NAcMur-L-Ala-D-Glu-DAP-D-Ala-D-Ala)(NAcGlc-NAcMur-L-Ala-D-Glu-DAP-D-Ala)) 4e-06 to 8e-05 M, concentration(unknown compound) 4e-07 M, Km((NAcGlc-NAcMur-L-Ala-D-Glu-DAP-D-Ala-D-Ala)(NAcGlc-NAcMur-L-Ala-D-Glu-DAP-D-Ala)) 0.000102 ± 5e-06 M, kcat/Km((NAcGlc-NAcMur-L-Ala-D-Glu-DAP-D-Ala-D-Ala)(NAcGlc-NAcMur-L-Ala-D-Glu-DAP-D-Ala)) 1200 M^-1 s^-1, Vmax 2.9e-06 ± 2.6e-07 mol s^-1 g^-1

Reaction: H2O + (NAcGlc-NAcMur-L-Ala-D-Glu-DAP-D-Ala-D-Ala)(NAcGlc-NAcMur-L-Ala-D-Glu-DAP-D-Ala) <-> NAcGlc-NAcMur-L-Ala-D-Glu-DAP-D-Ala + NAcGlc-NAcMur-L-Ala-D-Glu-DAP-D-Ala-D-Ala (SABIO-RK)